pycr1b (ZFIN:ZDB-GENE-050522-26)
GO-CAM causal activity model. Organism: Danio rerio.

Annotated activities:
- pycr1b acts causally upstream of or within brain development [mutant phenotype: PMID 25865492]
Other statements:
- pycr1b has no recorded location [no data found: GO_REF:0000015]